Target Of Rapamycin Complex 2 (TORC2) and calcineurin regulate de novo ceramide and sphingolipid synthesis in yeast
Thematic Review Series: Sphingolipids. New insights into sphingolipid metabolism and function in budding yeast. Robert C. Dickson. J Lipid Res. 2008 May;49(5):909-921. PMC2311445, Fig. 2

Target Of Rapamycin Complex 2 (TORC2) and calcineurin regulate de novo ceramide and sphingolipid synthesis in yeast. TORC2 is proposed to sense growth signals and phosphorylate the protein kinase Ypk2 (), which, after being phosphorylated in its activation loop by Pkh2 () (and perhaps Pkh1), activates ceramide synthase. The Ca2+/calmodulin-regulated protein phosphatase calcineurin opposes the TORC2-Pkh1/2-Ypk2 pathway to downregulate ceramide synthase activity in response to heat and other stresses. Environmental factors such as heat stress that increase LCBs are proposed to act in a feed-forward manner to activate Pkh1/2 and possibly increase the rate of ceramide synthesis (not shown) ().

Text mining of the figure suggests these Homo sapiens genes: PPP3R2, PPP3CC, PPP3CA, PPP3CB, CRTC2, PPP3R1, GLI3
